Hypersensitivity
Organism: Homo sapiens
Source: DisGeNet, disease

Members (63):
1. ABCF1, ALB, CASP1, CCL11, CCL17, CCL19, CCL2, CCL20, CCL24, CCL3, CCL4, CCL7, CCL8, CCR1, CCR2, CCR6, CCR9, CD274, CD40LG, CLEC4A, COMMD1, CX3CL1, CXCL1, CXCL5, CXCL9, CXCR2, CXCR3, CYP1A1, DSG1, HLA-B, HLA-DQA1, HLA-DQB1, HLA-DRB1, HLA-DRB4, HLA-DRB5, HP, IFNG, IL13, IL16, IL17A, IL18, IL1B, IL1R1, IL1R2, IL2RB, IL4, IL5RA, IL6, IL6ST, ITGB2
2. KNG1, MAP2K6, MTHFR, MYLK, PF4, PPBP, SELP, SPP1, TAC1, TGFB1, TNF, TNFRSF1A, TNFRSF1B